MED15 (mediator complex subunit 15)
Homo sapiens, OmniPath curated transcription factor targets

Targets, with the resources that list them (1):
- NCF2 (neutrophil cytosolic factor 2): CollecTRI, TRRUST; PMID 20025940
